Pathway figure: Linking long non-coding RNA to control bile acid signaling and cholestatic liver fibrosis
Paper: Linking long non-coding RNA to control bile acid signaling and cholestatic liver fibrosis. John Y. L. Chiang. Hepatology. ;66(4):1032-1035. PMC5605425, F1
Candidate Homo sapiens genes, from OCR of the figure and alias matching: CYP7A1, S1PR2, H19, BCL2, ZEB1, EPCAM
Candidate Mus musculus genes, from OCR of the figure and alias matching: Cyp7a1, S1pr2, H19, Bcl2, Zeb1, Epcam

Caption: In hepatocytes, Cyp7a1 initiates bile acid synthesis from cholesterol to form cholic acid (CA) and chenodeoxycholic acid (CDCA) in human liver. Bile acids activate FXR to induce the repressor SHP, which inhibits H19 expression. In cholestasis, bile acids induce H19, which represses the repressor zinc finger E box-binding homeobox 1 (ZEB1). ZEB1 binds to and represses epithelial cell adhesion molecule (EpCAM) involved in fibrosis. This negative regulatory loop mediates bile acid-induced liver fibrosis. In this study, bile duct ligation induced Cyp7a1 but inhibited Shp mRNA expression. AAV8-H19 restored Cyp7a1 and Shp involved in bile acid synthesis. The anti-apoptotic factor Bcl1 suppresses SHP by promoting SHP decay and reduces H19 expression to protect against liver fibrosis. In hepatocytes and cholangiocytes, taurocholic acid activates the sphingosine-1-phosphate receptor 2 (S1PR2)/ERK1/2 pathway to induce H19. TGR5 is activated by secondary bile acid lithocholic acid and deoxycholic acid and is expressed in cholangiocytes and Kupffer cells, but not in hepatocytes. Differential regulation of these bile acid receptors may modulate H19 levels in hepatocytes. H19 may be shuffling between hepatocytes and cholangiocytes via the cholehepatic shunt to cause inflammation and cholestatic liver disease. Hepatic macrophages, Kupffer cells, and stellate cells (HSC) maybe also be involved in H19-mediated fibrosis. In bile duct-ligated mice and Mdr2−/− mice, bile acids induced H19 levels. Bile acid activation of TGR5 signaling may protect against cholestasis. The “?” indicates that the underlying mechanism is not clear and needs to be further studied.
